Pathway figure: Molecular genetic characteristics and clinical significance of childhood acute lymphoblastic leukemia
Paper: Molecular genetic characteristics and clinical significance of childhood acute lymphoblastic leukemia. Zhenzhen Zhu, et al. Front Pediatr. 2025;13(NA). PMC12583949, F9
Automatic matches of the figure's words to Homo sapiens gene names (unchecked): ABL1, BCR, CPP, CP

Caption: The process of BCR—ABL fusion gene formation and the activation of tyrosine kinase pathway driving leukemia
